A human disease entry

Genes
  (HMNDYT1) SLC30A10 (solute carrier family 30 member 10)
  (HMNDYT2) SLC39A14 (solute carrier family 39 member 14)

Pathways
  Ferroptosis (hsa04216)

Networks
  Ferroptosis (nt06525)

The disease described above: Hypermanganesemia with dystonia
KEGG disease H01938
Category: Hematologic disease

Hypermanganesemia with dystonia (HMNDYT) is an autosomal recessive disorder of manganese (Mn) homeostasis. Loss-of-function mutations in SLC30A10, a Mn efflux transporter, or SLC39A14, a Mn influx transporter, increase Mn levels in blood and brain, and induce severe neurotoxicity.

Classification
  Human diseases in ICD-11 classification > 05 Endocrine, nutritional or metabolic diseases > Metabolic disorders > Disorders of metabolite absorption or transport > 5C64  Disorders of mineral absorption or transport
  Pathway-based classification of diseases > Cellular process > nt06525  Ferroptosis

Cross-references
  ICD-11: 5C64.Y
  MeSH: C548016
  OMIM: 613280 617013

References
  Mukhopadhyay S. Familial manganese-induced neurotoxicity due to mutations in SLC30A10 or SLC39A14. Neurotoxicology S0161-813X(17)30161-4 (2017) doi:10.1016/j.neuro.2017.07.030
  Tuschl K et al. Mutations in SLC39A14 disrupt manganese homeostasis and cause childhood-onset parkinsonism-dystonia. Nat Commun 7:11601 (2016) PMID:27231142 [SLC39A14]
  Tuschl K et al. Syndrome of hepatic cirrhosis, dystonia, polycythemia, and hypermanganesemia caused by mutations in SLC30A10, a manganese transporter in man. Am J Hum Genet 90:457-66 (2012) PMID:22341972 [SLC30A10]
